Relations of Homo sapiens ACTR10 in Comparative Toxicogenomics Database, through Pathway Commons

ACTR10 is affected by (-)-epigallocatechin 3-gallate [PMID 22079256]; 2,2',4,4'-Tetrabromodiphenyl ether [PMID 31675489]; 2,4,6-tribromophenol [PMID 31675489]; 4,4'-sulfonyldiphenol [PMID 34186270]; FR900359 [PMID 37730182]; Resveratrol [PMID 23557933]; aflatoxin B1 [PMID 27153756, 30157460]; aflatoxin M1 [PMID 30928695]; aristolochic acid A [PMID 33212167]; atrazine [PMID 22378314]; benzo[e]pyrene [PMID 30157460]; cadmium atom [PMID 35301059]; cisplatin [PMID 27594783]; decabromodiphenyl ether [PMID 31675489]; doxorubicin [PMID 29803840]; ivermectin [PMID 32959892]; methapyrilene [PMID 30157460]; methyl methanesulfonate [PMID 23649840]; ozone [PMID 35430440]; perfluorononanoic acid [PMID 25812627]; perfluorooctane-1-sulfonic acid [PMID 25812627]; potassium chromate [PMID 22079256]; rifampicin [PMID 24552687]; urethane [PMID 28818685]; valproic acid [PMID 23179753].